Possible Homo sapiens genes, matched automatically to the figure's text: 108348016, CTNNB1, NAT10, CCND1, CDH2, CDH1

Caption: Overview of the ac4C‐related signaling pathway in cancer. In cancer cells, activation of the NF‐κB signaling pathway promotes NAT10 expression. Activated p65 binds to the NAT10 promoter and regulates its expression in a transcriptional manner. NAT10, inhibited by Remodelin, mediates mRNA ac4C modification and promotes the downstream protein expression thereby activating the Wnt/β‐catenin pathway. NAT10 boosts c‐Myc upregulation, regulates cell cycle and EMT through activation of the Wnt/β‐catenin pathway, ultimately promoting tumor progression. NF‐κB, nuclear factor kappa‐B; TCF/LEF, T‐cell factor/lymphoid enhancer‐binding factor. TLR, Toll‐like receptor; EMT, epithelial–mesenchymal transition
Paper: The role and mechanism of NAT10‐mediated ac4C modification in tumor development and progression. Zhuoran Gu, et al. MedComm (2020). 2024 Dec;5(12). PMC11617596, F4
Pathway figure: Ac4C‐related signaling pathway in cancer
